Cleavage and polyadenylation specificity factor subunit 3 (gene CPSF3, UniProt P79101, BMDBP01054)

Organism: Bos taurus
Type: enzyme
EC: 3.1.27.-
General function: Translation, ribosomal structure and biogenesis
Specific function: Component of the cleavage and polyadenylation specificity factor (CPSF) complex that play a key role in pre-mRNA 3'-end formation, recognizing the AAUAAA signal sequence and interacting with poly(A) polymerase and other factors to bring about cleavage and poly(A) addition. Has endonuclease activity, and functions as mRNA 3'-end-processing endonuclease. Also involved in the histone 3'-end pre-mRNA processing. U7 snRNP-dependent protein that induces both the 3'-endoribonucleolytic cleavage of histone pre-mRNAs and acts as a 5' to 3' exonuclease for degrading the subsequent downstream cleavage product (DCP) of mature histone mRNAs. Cleavage occurs after the 5'-ACCCA-3' sequence in the histone pre-mRNA leaving a 3'hydroxyl group on the upstream fragment containing the stem loop (SL) and 5' phosphate on the downstream cleavage product (DCP) starting with CU nucleotides. The U7-dependent 5' to 3' exonuclease activity is processive and degrades the DCP RNA substrate even after complete removal of the U7-binding site. Binds to the downstream cleavage product (DCP) of histone pre-mRNAs and the cleaved DCP RNA substrate in a U7 snRNP dependent manner (By similarity).

Associated metabolites:
Zinc